pathway: Butanoate metabolism

ModelSEED model template for archaea, version 6. Each reaction is followed by the functional roles that bring it into a model.

NAD + D-Malate => NADH + CO2 + Pyruvate (rxn00160; conditional)
  requires: D-malic enzyme (EC 1.1.1.83) OR D-malate dehydrogenase (decarboxylating) (EC 1.1.1.83)
NADH + H+ + Butyryl-CoA => NAD + CoA + Butanal (rxn00869; conditional)
Phosphate + Butyryl-CoA => CoA + Butanoylphosphate (rxn00871; conditional)
  requires: phosphotransbutyrylase (EC 2.3.1.19) OR phosphate butyryltransferase (EC 2.3.1.19)
ADP + Butanoylphosphate => ATP + Butyrate (rxn01236; conditional)
  requires: Butyrate kinase (EC 2.7.2.7)
NADP + CoA + Butanal <=> NADPH + H+ + Butyryl-CoA (rxn00870; conditional)
Acetate + Butyryl-CoA => Acetyl-CoA + Butyrate (rxn00875; conditional)
  requires: (Acetyl-CoA:acetoacetyl-CoA transferase, alpha subunit (EC 2.8.3.8) AND Acetyl-CoA:acetoacetyl-CoA transferase, beta subunit (EC 2.8.3.8)) OR Butyrate-acetoacetate CoA-transferase subunit A (EC 2.8.3.9) OR Butyrate-acetoacetate CoA-transferase subunit B (EC 2.8.3.9) OR Acyl-CoA:acetate CoA-transferase, alpha subunit (EC 2.8.3.8) OR Acyl-CoA:acetate CoA transferase (EC 2.8.3.8) OR Acyl-CoA:acetate CoA-transferase, beta subunit (EC 2.8.3.8) OR Acyl-CoA:acetate CoA transferase
ATP + CoA + Butyrate => PPi + AMP + H+ + Butyryl-CoA (rxn00873; conditional)
NAD + 4-Hydroxybutanoate <=> NADH + H+ + 4-Oxobutanoate (rxn01201; conditional)
  requires: NAD-dependent 4-hydroxybutyrate dehydrogenase (EC 1.1.1.61)
NAD + (S,S)-2,3-Butanediol <=> NADH + H+ + ACTN (rxn01686; conditional)
NAD + ACTN <=> NADH + H+ + DTYL (rxn01685; conditional)
  requires: Acetoin (diacetyl) reductase (EC 1.1.1.5)
D-Malate <=> H2O + Maleate (rxn01745; conditional)
Maleate <=> Fumarate (rxn00803; conditional)
  requires: Maleate cis-trans isomerase (EC 5.2.1.1)
NAD + BDOH <=> NADH + H+ + ACTN (rxn02112; conditional)
ACTN <=> (S)-Acetoin (rxn02115; conditional)
(S)-3-Hydroxybutyryl-CoA <=> (R)-3-Hydroxybutanoyl-CoA (rxn02345; conditional)
  requires: 3-hydroxybutyryl-CoA epimerase (EC 5.1.2.3)
NADH + H+ + Butanal => NAD + n-Butanol (rxn02527; conditional)
  requires: NADH-dependent butanol dehydrogenase A (EC 1.1.1.-) OR NADH-dependent butanol dehydrogenase B (EC 1.1.1.-) OR NADH-dependent butanol dehydrogenase
NADPH + H+ + Butanal <=> NADP + n-Butanol (rxn02528; gapfilling)
H2O + Glutaconyl-1-CoA <=> 2-Hydroxyglutaryl-CoA (rxn02768; conditional)
Acetyl-CoA + H+ + 2-Hydroxyglutarate <=> Acetate + 2-Hydroxyglutaryl-CoA (rxn02810; conditional)
Acetyl-CoA + 4-Hydroxybutanoate <=> Acetate + 4-Hydroxybutyryl-CoA (rxn03641; conditional)
  requires: 4-hydroxybutyrate:acetyl-CoA CoA transferase (EC 2.3.1.-)
4-Hydroxybutyryl-CoA <=> H2O + 3-Butenoyl-CoA (rxn03642; conditional)
  requires: 4-hydroxybutanoyl-CoA dehydratase (EC 4.2.1.-)
3-Butenoyl-CoA <=> Crotonyl-CoA (rxn02171; conditional)
  requires: Vinylacetyl-CoA Delta-isomerase (EC 5.3.3.3)
Crotonyl-CoA + FADH2 => FAD + H+ + Butyryl-CoA (rxn00872; conditional)
  requires: Acyl-CoA dehydrogenase (EC 1.3.8.1), Mycobacterial subgroup FadE23 OR Fatty-acyl-CoA oxidase (EC 1.3.3.6), related to yeast fatty acid beta-oxidation enzyme POX1 OR Acyl-CoA dehydrogenase, short-chain specific (EC 1.3.8.1) OR Acyl-CoA dehydrogenase (EC 1.3.8.1), Mycobacterial subgroup FadE1 OR Acyl-CoA dehydrogenase (EC 1.3.8.-), Mycobacterial subgroup FadE13 OR Acyl-CoA dehydrogenase (EC 1.3.8.1), Mycobacterial subgroup FadE2 OR Acyl-CoA dehydrogenase (EC 1.3.8.1), Mycobacterial subgroup FadE4 OR Acyl-CoA dehydrogenase 2 [fadN-fadA-fadE operon] (EC 1.3.8.7) OR Acyl-CoA dehydrogenase (EC 1.3.8.7) OR acyl-CoA dehydrogenase OR butyryl-CoA dehydrogenase (EC 1.3.8.1) OR Acyl-CoA dehydrogenase YdiO
FAD + H+ + 2-Hydroxyglutarate <=> 2-Oxoglutarate + FADH2 (rxn02519; conditional)
H2O + NAD + 3-Butyn-1-al <=> NADH + 2 H+ + 3-Butynoate (rxn03468; gapfilling)
H2O + Poly-beta-hydroxybutyrate <=> H+ + (R)-3-((R)-3-Hydroxybutanoyloxy)butanoate + ((R)-3-Hydroxybutanoyl)(n-2) (rxn06858; conditional)
  requires: Poly-beta-hydroxyalkanoate depolymerase AND Poly(3-hydroxybutyrate) depolymerase precursor (EC 3.1.1.75)
H2O + (R)-3-((R)-3-Hydroxybutanoyloxy)butanoate <=> H+ + 2 (R)-3-Hydroxybutanoate (rxn00038; conditional)
  requires: D(-)-3-hydroxybutyrate oligomer hydrolase (EC 3.1.1.22)
NAD + (R)-3-Hydroxybutanoate <=> NADH + H+ + Acetoacetate (rxn00992; conditional)
  requires: D-beta-hydroxybutyrate dehydrogenase (EC 1.1.1.30) OR 3-hydroxybutyrate dehydrogenase (EC 1.1.1.30)
ATP + CoA + Acetoacetate => PPi + AMP + H+ + Acetoacetyl-CoA (rxn00988; conditional)
  requires: Long-chain-fatty-acid--CoA ligase (EC 6.2.1.3) OR Acetoacetyl-CoA synthetase [leucine] (EC 6.2.1.16) OR Acetoacetyl-CoA synthetase (EC 6.2.1.16)
H2O + Acetoacetyl-CoA => CoA + H+ + Acetoacetate (rxn00989; conditional)
Acetoacetate <=> H2O + 3-Butynoate (rxn00996; conditional)
H+ + (S)-2-Acetolactate => CO2 + (R)-Acetoin (rxn15383; conditional)
  requires: Alpha-acetolactate decarboxylase (EC 4.1.1.5)
NAD + (R,S)-2,3-butanediol <=> NADH + H+ + (R)-Acetoin (rxn21329; conditional)
  requires: 2,3-butanediol dehydrogenase, S-alcohol forming, (R)-acetoin-specific (EC 1.1.1.4)
NAD + BDOH <=> NADH + H+ + (R)-Acetoin (rxn39373; conditional)
  requires: 2,3-butanediol dehydrogenase, S-alcohol forming, (R)-acetoin-specific (EC 1.1.1.4) OR 2,3-butanediol dehydrogenase, R-alcohol forming, (R)- and (S)-acetoin-specific (EC 1.1.1.4)
H2O + Pyrroloquinoline-quinone + 3-Butyn-1-al <=> H+ + PQQH2 + 3-Butynoate (rxn03469; gapfilling)
PQQH2 + 3-Butyn-1-al <=> Pyrroloquinoline-quinone + 3-Butyn-1-ol (rxn03470; gapfilling)